MNXR114058: 2,3-dihydrothienamycin,2-oxoglutarate:oxygen oxidoreductase (dehydrating)

Reaction: 2-oxoglutarate (MNXM1368744) + 2,3-Dihydrothienamycin (MNXM147709) + O2 (MNXM735438) = CO2 (MNXM13) + succinate (MNXM25) + Thienamycin (MNXM86970) + H2O (WATER)
Mass and charge balanced.
EC numbers: 1.14.20.-

The same reaction in each source database:
- KEGG R10740 (2,3-dihydrothienamycin,2-oxoglutarate:oxygen oxidoreductase (dehydrating)): 2,3-Dihydrothienamycin + 2-Oxoglutarate + Oxygen <=> Thienamycin + Succinate + CO2 + H2O
- ModelSEED rxn40471 (2,3-dihydrothienamycin,2-oxoglutarate:oxygen oxidoreductase (dehydrating)): O2 + 2-Oxoglutarate + 2,3-Dihydrothienamycin = H2O + CO2 + Succinate + Thienamycin
